IDH3G: pathway-derived functional interactions
Reactome functional interaction network. Organism: Homo sapiens.

IDH3G is functionally linked, without direction, to [same complex] IDH3A, IDH3B.